trichloroethene degradation

Organisms with evidence: Populus trichocarpa, Atropa belladonna, Nicotiana tabacum
Source: PlantCyc 17.0

Identifier: PWY-5822
Pathway class: Chlorinated Compound Degradation
Expected taxonomic range: Viridiplantae
References: PMID 9703485, 11730869, 10807553, 17969684, 17940038

Summary:
Trichloroethylene (TCE) is one of the most common industrial pollutants. It has been used widely as degreaser, drycleaning agent and as anesthetic. TCE is a mutagen and suspected corcinogen [PMID 10807553]. Its wide spread prevalence and limited biodegradability posses a difficult and expensive remidiation. Phytoremidiation has been studied as an alternative and effective way to remove TCE. Several Plants have been shown to be capable of taking up and metabolizing TCE [PMID 9703485] [PMID 17969684][PMID 17940038].

Reaction steps:
1. trichloroethene + dioxygen + NADPH + H+ => trichloroethanol + H2O + NADP+ (RXN-9153)
   no enzyme is linked to this step in the database
2. trichloroethanol + dioxygen => 2,2,2-trichloroacetate + H2O + H+ (RXN-9155)
   no enzyme is linked to this step in the database
3. trichloroethene + dioxygen => 2,2,2-trichloroacetate + H+ (RXN-9149)
   no enzyme is linked to this step in the database
4. 2,2,2-trichloroacetate + dioxygen + NADPH => oxalate + chloride + NADP+ + H+ (RXN-9150)
   no enzyme is linked to this step in the database
   follows step 2
5. UDP-α-D-glucose + trichloroethanol => H+ + trichloroethanol glucoside + UDP (EC 2.4.1; RXN-9154)
   no enzyme is linked to this step in the database
   follows step 1
6. trichloroethene + NADPH + dioxygen => 2,2-dichloroacetate + NADP+ + chloride + H+ (EC 1.21.1; RXN-9151)
   no enzyme is linked to this step in the database
7. 2,2-dichloroacetate + dioxygen + NADPH => oxalate + chloride + NADP+ + H+ (RXN-9152)
   no enzyme is linked to this step in the database
